A compound

## Properties
* Formula: C29H38N2O4
* Exact mass: 478.2832
* Mol weight: 478.62

The compound described above: o-Methylpsychotrine
KEGG compound C17411
Also called: 1',2'-Dehydroemetin

## Cross-references
* CAS: 523-01-3
* PubChem: 96023761
* ChEBI: 81067
* NIKKAJI: J182.282I
